# NCOA6 (nuclear receptor coactivator 6)

Organism: Homo sapiens
Source: PhosphoSitePlus regulatory sites

Modified sites with a known effect (1):
- S884 phosphorylation: NKDVTLTsPLLVNLL | function: molecular association, regulation | process: transcription, altered | protein binding: ER-alpha (disrupted); ER-beta (induced) | note: S884Y mutation had significant increase in binding to TRB,RXR, and ER-beta, but decreased  binding to ER-alpha. Transcriptional activity  of S884Y is associated with its receptor binding affinity. S884 may interact with E380 of ER-alpha demonstrated by molecular modeling. | PMID 11773444

Protein type: Nuclear receptor co-regulator; Transcription, coactivator/corepressor
UniProt: Q14686
